Psmb11 (MGI:MGI:1921152)
Organism: Mus musculus
Type: Gene Ontology causal activity model

Annotated activities:
- Psmb11 acts causally upstream of or within CD8-positive, alpha-beta T cell differentiation (occurs in thymus) [PMID 17540904]
- Psmb11 acts causally upstream of or within proteolysis [PMID 17540904]
- Psmb11 acts causally upstream of or within CD8-positive, alpha-beta T cell differentiation (occurs in spleen) [PMID 31915251]
- Psmb11 acts causally upstream of or within T cell differentiation in thymus [PMID 31915251]
- Psmb11 has peptidase activity [PMID 17540904]
- Psmb11 has protein binding; input Psma6; occurs in cortical thymic epithelial cell [PMID 31915251]
Other statements:
- Psmb11 (part of proteasome core complex) [PMID 17540904]